Target: OSBPL2
Organism: Homo sapiens
Identifier: Q9H1P3
Protein name: Oxysterol-binding protein-related protein 2

Regulation collected from pathway and interaction resources:
- hsa-miR-92a-3p targets the mRNA of OSBPL2 [miRTarBase; PMID 23622248]
- Binding partners, no direction known: VAPA [ELM, HINT, IntAct; PMID 15212954, 25681634, 33961781]; VAPB [HINT, IntAct; PMID 33961781, 31515488]

Intercellular roles and location: intracellular, plasma membrane